Candidate Homo sapiens genes, from OCR of the figure and alias matching: MTHFD2, MCFD2, NFIL3, ASNS, BATF, XBP1, CREB3, SSR2, TMBIM6, DBP, HERPUD1, ERN1, ACAT1, MDH2, VAMP3

Caption: HERPUD1 Ingenuity Pathway Analysis illustrates interactions between indicated proteins. The shaded symbols indicate proteins encoded by transcripts that are more abundant in KB embryos. The unshaded symbols were not identified as differentially expressed but were integrated into the computationally generated networks on the basis of evidence stored in the Ingenuity Pathway Analysis knowledge memory indicating relevance to this network. The symbol shapes denote enzymes (diamond), kinases (triangle), transcription factors (ellipse), transporters (trapezoid), and other (circle).
Paper: The Unfolded Protein Response Contributes to Preimplantation Mouse Embryo Death in the DDK Syndrome. Lanping Hao, et al. Biol Reprod. 2009 May;80(5):944-953. PMC2723760, FIG. 4
Pathway figure: HERPUD1 Ingenuity Pathway Analysis illustrates interactions between indicated proteins
